Relations of Homo sapiens ETFA in Comparative Toxicogenomics Database, through Pathway Commons
This database curates links between chemicals and genes. Its gene-to-gene pairs are inferred by rule, often only because both genes are linked to the same chemical, so the cited papers may not show a direct effect.

ETFA changes the state of ERN1 [PMID 24394546]; TRAF2 [PMID 24394546].
ETFA controls expression of DDIT3 [PMID 24394546]; NFKB1 [PMID 24394546].
ETFA has its expression controlled by FGF2 [PMID 37664457]; INS [PMID 28628672]; PPARA [PMID 19710929].
ETFA has its state changed by AQP7 [PMID 11972053, 32406909]; AQP9 [PMID 11972053, 19341753, 32406909]; AS3MT [PMID 28537708, 32406909]; CTSL [PMID 23968587, 32406909]; GSTO1 [PMID 16930657, 32406909]; PNP [PMID 12928150, 19248796, 32406909]; SLCO1B1 [PMID 16479312, 32406909].
ETFA is affected by 2,2',4,4'-Tetrabromodiphenyl ether [PMID 31675489]; 3-isobutyl-1-methyl-7H-xanthine [PMID 28628672]; Arsenic Trioxide [PMID 22521957, 25419056]; Bisphenol B [PMID 34186270]; N(alpha)-methyl-L-tryptophan [PMID 31054353]; Resveratrol [PMID 23557933]; acrolein [PMID 32699268]; aflatoxin B1 [PMID 30157460]; alpha-pinene [PMID 32699268]; anthra[1,9-cd]pyrazol-6(2H)-one [PMID 24394546]; aristolochic acid A [PMID 33212167]; arsenite(3-) [PMID 32406909]; atrazine [PMID 22378314]; benzo[a]pyrene [PMID 27901495, 32234424, 33278487]; benzo[e]pyrene [PMID 30157460]; bisphenol A [PMID 21786754, 24909818, 30903817, 33376534, 37567409]; bisphenol F [PMID 28628672, 34186270]; caffeine [PMID 35688186]; carcinogenic agent [PMID 22269147]; chloropicrin [PMID 26352163]; crocidolite asbestos [PMID 29523930]; cyclosporin A [PMID 19770486, 20106945]; dexamethasone [PMID 28628672]; dicrotophos [PMID 28302478]; doxorubicin [PMID 26873546, 29803840].
ETFA is affected by fenofibrate [PMID 25572481]; indometacin [PMID 28628672]; ivermectin [PMID 32959892]; lipopolysaccharide [PMID 31059760]; methapyrilene [PMID 30157460]; mutagen [PMID 22269147]; oxaliplatin [PMID 17762391]; ozone [PMID 32699268, 35430440]; paracetamol [PMID 29067470, 31059760]; perfluorooctanoic acid [PMID 37738295]; pirinixic acid [PMID 19710929]; ribonucleotide; rotenone [PMID 33512557]; sodium arsenite [PMID 15725613, 29459688]; sunitinib [PMID 31533062]; tert-butyl hydroperoxide [PMID 24394546]; valproic acid [PMID 25979313, 29154799]; volatile organic compound [PMID 32699268]; vorinostat [PMID 17593366].
ETFA is in a complex with G3BP1.